mir-130
Signalling relations curated in SPIKE. Organism: Homo sapiens.

- Family with members: MIR130A, MIR130B
- Downstream: mir-130 inhibits (-) ATXN1 [Lee 2008, PMID 18758459]